MNXR206595: reaction in the MetaNetX namespace

Reaction: 1-alkyl-sn-glycerol 3-phosphate(1-) + NADP(+) = O-alkylglycerone phosphate(2-) + NADPH
Not balanced or not checked.
Compounds:
- 1-alkyl-sn-glycerol 3-phosphate(1-) (MNXM1563626; vmhM:C03968), C3H6O6P*, charge -2, SMILES [*]OC[C@@H](O)COP(=O)([O-])[O-]
- NADP(+) (MNXM5; chebi:58349), C21H25N7O17P3, charge -3, SMILES NC(=O)C1=CC=C[N+]([C@@H]2O[C@H](COP(=O)([O-])OP(=O)([O-])OC[C@H]3O[C@@H](N4C=NC5=C4N=CN=C5N)[C@H](OP(=O)([O-])[O-])[C@@H]3O)[C@@H](O)[C@H]2O)=C1
- O-alkylglycerone phosphate(2-) (MNXM1563904; vmhM:akgp_hs), C3H4O6P*, charge -2, SMILES [*]OCC(=O)COP(=O)([O-])[O-]
- NADPH (MNXM738702; chebi:57783), C21H26N7O17P3, charge -4, SMILES NC(=O)C1=CN([C@@H]2O[C@H](COP(=O)([O-])OP(=O)([O-])OC[C@H]3O[C@@H](N4C=NC5=C4N=CN=C5N)[C@H](OP(=O)([O-])[O-])[C@@H]3O)[C@@H](O)[C@H]2O)C=CC1

The same reaction in each source database:
- VMH RE2977C: h + Nicotinamide adenine dinucleotide phosphate - reduced + O-alkylglycerone phosphate(2-) => Nicotinamide adenine dinucleotide phosphate + 1-alkyl-sn-glycerol 3-phosphate(1-)
